Organism: Homo sapiens

Regulation collected from pathway and interaction resources:
CARD11 (Caspase recruitment domain-containing protein 11) activates [this gene product] [HINT, NetPath, SIGNOR, SPIKE, Wang; PMID 17948050, 22528498, 15122200, 20685844, 19118383]
TRAF6 (TNF receptor-associated factor 6) activates [this gene product] [ELM, HINT, HPRD, IntAct, NetPath, SIGNOR, SPIKE, Wang; PMID 15125833, 17948050, 22528498]
CSNK1A1 (Casein kinase I isoform alpha) acts on [this gene product] [PhosphoSite; PMID 31644910]
HECTD3 (E3 ubiquitin-protein ligase HECTD3) activates [this gene product] [Lit-BM-17, SIGNOR; PMID 23358872]
AR (Androgen receptor) regulates transcription of [this gene product] [HTRIdb; PMID 20610535]
FOXP3 (Forkhead box protein P3) regulates transcription of [this gene product] [HTRIdb; PMID 20554955]
Phosphorylation at Ser573 by CSNK1A1 [PhosphoSite]
Binding partners, no direction known: IKBKG [BioGRID, HINT, IntAct, SPIKE; PMID 19494296, 17948050, 18931663, 27070702]; [this gene product] [BioGRID, DIP, HINT, HPRD, InnateDB, Lit-BM-17, NetPath; PMID 22366302, 22158899, 14695475, 15125833, 21966355, 25556945, 29953499, 30692685, 33252239, 34742013, 19917778, 11262391]; MAP3K7 [SPIKE, Wang; PMID 17948050]; PRKCQ [SPIKE; PMID 14673152, 17363905, 21487479]; RELB [BioGRID, HINT; PMID 21873235, 31961340]; SQSTM1 [HPRD, InnateDB, SPIKE; PMID 16874300]; TRAF2 [HPRD, SPIKE; PMID 15125833, 16713569]; UBC [HINT, SPIKE; PMID 17948050, 31980531]

Intercellular roles and location: intracellular, receptor
NetPath pathways: B cell receptor (BCR); T Cell Receptor (TCR)
SignaLink pathways: B-cell receptor; T-cell receptor

Target: MALT1
Identifier: Q9UDY8
Protein name: Mucosa-associated lymphoid tissue lymphoma translocation protein 1